A KEGG ortholog group

## Pathways
* Ras signaling pathway (map04014)
* Chemokine signaling pathway (map04062)
* Hormone signaling (map04081)
* Neuroactive ligand signaling (map04082)
* PI3K-Akt signaling pathway (map04151)
* Apelin signaling pathway (map04371)
* Circadian entrainment (map04713)
* Retrograde endocannabinoid signaling (map04723)
* Glutamatergic synapse (map04724)
* Cholinergic synapse (map04725)
* Serotonergic synapse (map04726)
* GABAergic synapse (map04727)
* Dopaminergic synapse (map04728)
* map04900 (map04900)
* Relaxin signaling pathway (map04926)
* Morphine addiction (map05032)
* Alcoholism (map05034)
* Human cytomegalovirus infection (map05163)
* Kaposi sarcoma-associated herpesvirus infection (map05167)
* Human immunodeficiency virus 1 infection (map05170)
* Pathways in cancer (map05200)

## Diseases
* Lodder-Merla syndrome (H02895)

## Functional classification
* KEGG Orthology (KO) > Brite Hierarchies > Protein families: signaling and cellular processes > Exosome
* KEGG Orthology (KO) > Brite Hierarchies > Protein families: signaling and cellular processes > GTP-binding proteins
* Exosome > Exosomal proteins > Exosomal proteins of other body fluids (saliva and urine)
* GTP-binding proteins > Heterotrimeric G-proteins > Beta Subunits > Beta [OT]

The ortholog described above: guanine nucleotide-binding protein subunit beta-5
KEGG ortholog K04539
Symbol: GNB5

## Genes in model organisms
* Homo sapiens (human): GNB5
* Mus musculus (house mouse): Gnb5
* Drosophila melanogaster (fruit fly): Gbeta5
* Caenorhabditis elegans (nematode): gpb-2
* Rattus norvegicus (rat): Gnb5
* Danio rerio (zebrafish): gnb5b, gnb5a

## References
* Jones PG et al. Cloning and tissue distribution of the human G protein beta 5 cDNA. Biochim Biophys Acta 1402:288-91 (1998) PMID:9606987
